RIPLET is an essential E3 ligase for RIG-I signaling pathway
Substrate recognition by TRIM and TRIM-like proteins in innate immunity. Hai-Tao Wang, et al. Semin Cell Dev Biol. 2021 Mar;111:76-85. PMC7572318, Fig. 3

RIPLET is an essential E3 ligase for RIG-I signaling pathway. A. Schematic of RIG-I signaling pathway and domain architecture of RIG-I. During viral infection, viral RNAs accumulate in the cytoplasm. RIG-I detects viral dsRNA with a 5’-triphosphate group (5’ppp), and activates the downstream adaptor molecule MAVS. Activated MAVS in turn induces type I interferon production by triggering TRAF2/3/5/6, TBK1 and IRF3. B. Three steps involved in RIG-I activation. RIG-I binding to dsRNA releases 2CARD auto-repression, but this is not sufficient for signal activation. 2CARD must be tetramerized in order to activate MAVS. RIPLET promotes 2CARD tetramerization by conjugating K63-Ubn to RIG-I, which binds 2CARD and stabilizes its tetramer structure (see C). C. The crystal structure of RIG-I 2CARD (purple-shade colors) in complex with K63-Ubn (yellow) (PDB:4NQK, ). K63-Ubn wraps around the 2CARD tetramer, stabilizing its assembly architecture. D. In the absence of viral RNA, RIG-I is in the auto-repressed state. In the presence of viral dsRNA, RIG-I binds dsRNA end recognizing 5’ppp. dsRNA binding triggers ATP hydrolysis, which in turn stimulates translocation along dsRNA, and subsequent recruitment of additional RIG-I molecules. Iterations of the end recruitment and translocation of RIG-I molecules then results in RIG-I filament formation near dsRNA ends. RIPLET binds RIG-I only in the filamentous state, leading to K63-Ubn conjugation, 2CARD tetramerization and MAVS activation. E. RIPLET binding also leads to RIG-I filament bridging and clustering, which results in the amplification of RIG-I signaling. Negative stain electron micrographs are taken from .

Automatic matches of the figure's words to Homo sapiens gene names (unchecked): CTD, MAVS, TBK1, IRF3
